Curated chemical-gene interactions, Comparative Toxicogenomics Database
Organism: Mus musculus

Interactions in context:
- the compound inhibits the reaction [Rotenone results in increased expression of ACTA2 protein] (PMID 36774383)
- the compound inhibits the reaction [Rotenone results in decreased phosphorylation of AKT1 protein] (PMID 36774383)
- the compound inhibits the reaction [TNF protein results in increased phosphorylation of AKT1 protein] (PMID 34126350)
- the compound inhibits the reaction [Rotenone results in increased expression of BAX protein] (PMID 36774383)
- the compound affects the reaction [Rotenone results in decreased expression of BCL2 protein] (PMID 36774383)
- the compound affects the reaction [Rotenone results in decreased expression of BDNF protein] (PMID 36774383)
- the compound inhibits the reaction [Rotenone results in increased cleavage of CASP3 protein] (PMID 36774383)
- the compound inhibits the reaction [Rotenone results in decreased activity of CAT protein] (PMID 36774383)
- the compound inhibits the reaction [Rotenone results in decreased phosphorylation of CREB1 protein] (PMID 36774383)
- the compound inhibits the reaction [TNF protein results in increased export of CSF1R protein] (PMID 34126350)
- the compound inhibits the reaction [Rotenone results in decreased expression of and results in decreased phosphorylation of GSK3B protein] (PMID 36774383)
- the compound inhibits the reaction [TNF protein results in increased export of IL6 protein] (PMID 34126350)
- the compound inhibits the reaction [TNF protein results in increased phosphorylation of MAPK1 protein] (PMID 34126350)
- the compound inhibits the reaction [TNF protein results in increased phosphorylation of MAPK3 protein] (PMID 34126350)
- the compound inhibits the reaction [Rotenone results in decreased expression of and results in decreased phosphorylation of NTRK2 protein] (PMID 36774383)
- the compound inhibits the reaction [Rotenone results in decreased expression of TH protein] (PMID 36774383)

Effects on cell and tissue processes:
- the compound inhibits the reaction [Rotenone affects adult walking behavior] (PMID 36774383)
- the compound inhibits the reaction [[Rotenone affects calcium ion homeostasis] which results in increased abundance of Calcium], in Mesencephalon (PMID 36774383)
- the compound inhibits the reaction [Rotenone results in decreased cytochrome-c oxidase activity], in Mesencephalon, Mitochondria (PMID 36774383)
- [Heroin affects glycoside metabolic process] which results in increased abundance of the compound, in Liver (PMID 36502556)
- the compound inhibits the reaction [[Rotenone results in increased lipid oxidation] which results in increased abundance of Malondialdehyde], in Mesencephalon (PMID 36774383)
- the compound inhibits the reaction [Rotenone results in decreased mitochondrial protein-transporting ATPase activity], in Mesencephalon, Mitochondria (PMID 36774383)
- the compound inhibits the reaction [Rotenone results in decreased NADH dehydrogenase (ubiquinone) activity], in Mesencephalon, Mitochondria (PMID 36774383)
- the compound inhibits the reaction [Rotenone results in increased neuron death], in Pars Compacta, Dopaminergic Neurons (PMID 36774383)
- the compound inhibits the reaction [[Rotenone results in increased neuron death] which results in decreased expression of TH protein], in Pars Compacta, Dopaminergic Neurons (PMID 36774383)
- the compound inhibits the reaction [Rotenone results in decreased superoxide dismutase activity], in Mesencephalon (PMID 36774383)

Compound: oleuropein (MeSH C002769)
